Regulon: SmtB regulon
Organism: Cyanothece sp. PCC 7425
Source: RegPrecise 3
Regulator type: Transcription factor
Regulation mode: repressor
Size: 1 genes in 1 operons
Method: comparative genomics reconstruction; positions are relative to the first gene's start codon
Biological process: Zinc resistance
Effector: Zinc ion, (Zn2+)
Regulator family: ArsR
Regulator locus tag: Cyan7425_4462
Regulog: SmtB - Cyanobacteria

Regulated operons:
- smtB. Site: AACATCTGAACAACTGTTCATATGTT at -124 (score 7.3). Genes: smtB (Cyan7425_4462): Zinc stress transcriptional regulator, ArsR family.
